Simplified model of insulin-stimulated translocation of the GLUT4 glucose transporter in skeletal muscle
Role of Skeletal Muscle in Insulin Resistance and Glucose Uptake. Karla E. Merz, et al. Compr Physiol. ;10(3):785-809. PMC8074531, F1

A simplified model of insulin-stimulated translocation of the GLUT4 glucose transporter in skeletal muscle. Shown is the canonical insulin signaling pathway, and a noncanonical pathway (inset in purple). Both signaling pathways culminate with SNARE protein (Syntaxin 4, SNAP23, and VAMP2)-mediated vesicle trafficking and fusion with the plasma membrane. Vesicle fusion allows GLUT4 to integrate into the plasma membrane and transport glucose from the blood into the skeletal muscle.

Possible Homo sapiens genes, matched automatically to the figure's text: IRS1, PDK1, SNAP23, RAC1, PAK1, VAMP2
Possible Mus musculus genes, matched automatically to the figure's text: Pdk1, Snap23, Rac1, Pak1, Vamp2
